Organism: Gentiana triflora (Clustered gentian)

Member: Chalcone--flavanone isomerase, gene CHI, UniProt Q565D8, EC 5.5.1.6
  a chalcone = a flavanone.

Pathway: flavonoid biosynthesis (secondary metabolite biosynthesis) in Gentiana triflora (Clustered gentian).
